ecm
Organism: Homo sapiens
Source: Ramilowski_location, functional category of intercellular communication

Members (114):
ADAMTS10, ADAMTSL3, AGRN, AMBN, AMELX, AMELY, ANXA2, ASPN, BCAN, CALR, CILP, COCH, COL16A1, COL17A1, COL21A1, COL22A1, COL26A1, COL27A1, COL28A1, COL4A1, COL4A2, COL4A3, COL4A4, COL4A5, COL4A6, COL6A2, COL7A1, COL8A1, COL8A2, COMP, CPA6, CRTAC1, DCN, DMP1, DSPP, ECM1, ECM2, ELN, EMID1, EMILIN1, EMILIN2, ENAM, FBLN1, FBLN2, FBN1, FBN2, FBN3, FMOD, FN1, FREM1
HAPLN1, HMCN1, HPSE2, HSPG2, LAD1, LAMA1, LAMA2, LAMA3, LAMA4, LAMA5, LAMB1, LAMB2, LAMB3, LAMB4, LAMC1, LAMC2, LAMC3, LGALS1, LGALS3BP, LOXL2, MATN1, MEPE, MFAP2, MFAP4, MFAP5, MMP11, MMRN2, NID1, NID2, NTN4, OTOA, PODN, POSTN, PRELP, RPTN, SBSPON, SFTPA1, SFTPA2, SFTPD, SMOC1, SMOC2, SOST, SPARC, SPOCK1, SPOCK2, SPOCK3, TECTA, TECTB, TFF3, TGFBI
TINAG, TNC, TNN, TNR, TNXB, VCAN, VWA1, VWC2, VWF, ZG16, ZP1, ZP2, ZP3, ZP4